D-Beta-Hydroxybutyrate Is Protective in Mouse Models of Huntington's Disease
D-β-Hydroxybutyrate Is Protective in Mouse Models of Huntington's Disease. Soyeon Lim, et al. PLoS One. 2011;6(9):e24620. PMC3171454, Figure 1

The metabolism of DβHB in mitochondria is stereospecific to the D isoform. Under normal physiological conditions, the level of DβHB is low but becomes dramatically elevated during starvation, increased fatty acid metabolism or pathological conditions such as diabetes. From its site of production in the liver, DβHB is released into the blood and circulated for utilization by other tissues. In general, the rate of ketone body usage in the brain is proportional to the concentration in the circulation . Circulating DβHB readily crosses the blood-brain barrier and enters brain mitochondria where it is metabolized by mitochondrial β-hydroxybutyrate dehydrogenase to acetoacetate, which is subsequently converted to acetyl-coenzyme A to feed into the tricarboxylic acid cycle (TCA) cycle. The intermediate products generated from this cycle, NADH and succinate, in turn feed into the electron transport chain to subsequently generate ATP at complex V. Through this metabolic pathway, DβHB is an excellent alternative source of energy in the brain when glycolysis is not operative or when glucose supply is depleted such as during starvation .
